Pathway figure: Deciphering Signaling Pathway Networks to Understand the Molecular Mechanisms of Metformin Action
Paper: Deciphering Signaling Pathway Networks to Understand the Molecular Mechanisms of Metformin Action. Jingchun Sun, et al. PLoS Comput Biol. 2015 Jun;11(6):e1004202. PMC4470683, F7
Possible Homo sapiens genes, matched automatically to the figure's text: STK11, MYC, SP1, CDKN1A
Possible Mus musculus genes, matched automatically to the figure's text: Stk11, Myc, Sp1, Cdkn1a

Caption: Solid lines indicate the proposed mechanisms as supported by experimental evidence from literature. The two black dashed lines indicate the drug effects. The red dashed line indicates the relationship is existed but the direction is unknown. The arrows beside the gene names or biological processes indicate the metformin effects. Up-arrows indicate the corresponding genes or processes are up-regulated while the down-arrows indicate the corresponding genes or process are down-regulated.
